EC 1.14.14.17: squalene monooxygenase

Other names: squalene-2,3-epoxidase; squalene epoxidase; squalene hydroxylase
Class: Oxidoreductases (EC 1.-.-.-) > Acting on paired donors, with incorporation or reduction of molecular oxygen. The oxygen incorporated need not be derived from O2 (EC 1.14.-.-) > With reduced flavin or flavoprotein as one donor, and incorporation of one atom of oxygen (EC 1.14.14.-)
Reaction catalysed:
- squalene + reduced [NADPH--hemoprotein reductase] + O2 = (S)-2,3-epoxysqualene + oxidized [NADPH--hemoprotein reductase] + H2O + H(+)
Rhea reactions: squalene + reduced [NADPH--hemoprotein reductase] + O2 = (S)-2,3-epoxysqualene + oxidized [NADPH--hemoprotein reductase] + H2O + H(+) (RHEA:25282)
Comments:
- This enzyme, together with EC 5.4.99.7, was formerly known as squalene oxidocyclase.
- The electron donor, NADPH, is coupled via EC 1.6.2.4.
- Formerly EC 1.14.1.3, EC 1.14.13.132, EC 1.14.99.7 and EC 1.99.1.13.
Cofactors recorded on its proteins: FAD (20)
Pathways recorded on its proteins:
- Terpene metabolism; lanosterol biosynthesis; lanosterol from farnesyl diphosphate (19)
- Steroid metabolism; ergosterol biosynthesis (3)

Swiss-Prot proteins (20 in 13 organisms):
- Arabidopsis thaliana (Mouse-ear cress): SQE5 (O65404), SQE6 (O65402), SQE4 (O65403), SQE1 (Q9SM02), SQE2 (O81000), SQE3 (Q8VYH2)
- Aspergillus fumigatus (strain ATCC MYA-4609 / CBS 101355 / FGSC A1100 / Af293) (Neosartorya fumigata): erg1 (E9R5G2)
- Brassica napus (Rape): SQP1,1 (O65727), SQP1,2 (O65726)
- Candida albicans (strain SC5314 / ATCC MYA-2876) (Yeast): ERG1 (Q92206)
- Candida glabrata (strain ATCC 2001 / BCRC 20586 / JCM 3761 / NBRC 0622 / NRRL Y-65 / CBS 138) (Yeast) (Nakaseomyces glabratus): ERG1 (O13306)
- Eremothecium gossypii (strain ATCC 10895 / CBS 109.51 / FGSC 9923 / NRRL Y-1056) (Yeast) (Ashbya gossypii): ERG1 (Q75F69)
- Gibberella zeae (strain ATCC MYA-4620 / CBS 123657 / FGSC 9075 / NRRL 31084 / PH-1) (Wheat head blight fungus) (Fusarium graminearum): ERG1 (I1RQ76)
- Homo sapiens (Human): SQLE (Q14534)
- Mus musculus (Mouse): Sqle (P52019)
- Panax ginseng (Korean ginseng): SQE1 (O48651), SQE2 (B7TWW5)
- Rattus norvegicus (Rat): Sqle (P52020)
- Saccharomyces cerevisiae (strain ATCC 204508 / S288c) (Baker's yeast): ERG1 (P32476)
- Schizosaccharomyces pombe (strain 972 / ATCC 24843) (Fission yeast): erg1 (Q9C1W3)
